MNXR169628: reaction in the MetaNetX namespace

Reaction: cytidine(60) in tRNA(Asp) + S-adenosyl-L-methionine = 5-methylcytidine(60) in tRNA(Asp) + S-adenosyl-L-homocysteine
Not balanced or not checked.
Compounds:
- cytidine(60) in tRNA(Asp) (MNXM1090592; rheaG:12902)
- S-adenosyl-L-methionine (MNXM1363767; chebi:59789), C15H23N6O5S, charge 1, SMILES C[S+](CC[C@H]([NH3+])C(=O)[O-])C[C@H]1O[C@@H](N2C=NC3=C2N=CN=C3N)[C@H](O)[C@@H]1O
- 5-methylcytidine(60) in tRNA(Asp) (MNXM1090595; rheaG:12905)
- S-adenosyl-L-homocysteine (MNXM1102167; chebi:57856), C14H20N6O5S, charge 0, SMILES NC1=NC=NC2=C1N=CN2[C@@H]1O[C@H](CSCC[C@H]([NH3+])C(=O)[O-])[C@@H](O)[C@H]1O

The same reaction in each source database:
- Rhea 51160: cytidine(60) in tRNA(Asp) + S-adenosyl-L-methionine = 5-methylcytidine(60) in tRNA(Asp) + S-adenosyl-L-homocysteine + H(+)
